Caption: Wnt/β-catenin pathway. Left (inactivation of Wnt signalling): In the absence of Wnt signalling, β-catenin is degraded by protein complexes, including AXIN, APC, serine/threonine kinase GSK-3, and CK1 and E3 ubiquitin ligase β-trcp. Right (activation of Wnt signalling): Wnt signalling is activated by binding to its receptor, which induces the binding of AXIN to phosphorylated lipoprotein receptor-related protein (LRP). The destruction complex is broken, and then β-catenin stabilizes and binds to TCF in the nucleus to regulate the target gene. GSK-3 glycogen synthase kinase-3, AXIN axis inhibition protein, CK1 casein kinase 1, APC adenomatous polyposis coli, TCF T cell factor, LEF lymphocyte enhancer factor-1
Paper: Wnt/β-catenin signalling: function, biological mechanisms, and therapeutic opportunities. Jiaqi Liu, et al. Signal Transduct Target Ther. 2022;7:3. PMC8724284, F1
Pathway figure: Wnt/Beta-catenin signalling: function, biological mechanisms, and therapeutic opportunities
